Possible Homo sapiens genes, matched automatically to the figure's text: GCH1, PCBP1, FTH1, FTL, DHFR, LOX, ACSL4, GPX4, DHODH, GSR, FDFT1

Caption: The System Xc-/ Glutathione (GSH)/ Glutathione Peroxidase 4 (GPX4) axis, characterized by elevated GSH and GPX4 expression, represents the classical pathway of ferroptosis. Inhibition of System Xc⁻ e.g. by Erastin or cysteine depletion leads to GSH exhaustion and GPX4 inactivation, triggering lipid peroxidation and ferroptosis. Ferroptosis suppressor protein 1(FSP1), an Nicotinamide Adenine Dinucleotide Phosphate (NADPH)-selective enzyme, suppresses ferroptosis by oxidizing NADPH. FSP1 targets Coenzyme Q10(CoQ10) in the cell membrane to trap lipid peroxidation radicals, thereby inhibiting lipid peroxidation. In the GTP cyclohydrolase 1(GCH1)/ Tetrahydrobiopterin (BH4) system, Dihydrofolate Reductase (DHFR) also utilizes NADPH to promote BH4 biosynthesis. BH4 acts as a radical-trapping antioxidant that inhibits ferroptosis. Dihydroorotate Dehydrogenase (DHODH) cooperates with GPX4 to suppress ferroptosis in the mitochondrial membrane, and DHODH deficiency promotes ferroptosis. Squalene, a lipophilic metabolite, has gained attention for its role in ferroptosis, as it protects cells from ferroptosis through the FSP1-CoQ10 axis. Created in https://BioRender.com
Paper: Immune cells dying from ferroptosis: mechanisms and therapeutic opportunities. Ji Liu, et al. Cell Death Dis. 2025 Dec;16(1). PMC12669697, F1
Pathway figure: Various pathways in ferroptosis
